MNXR101718: Mg-protoporphyrin IX monomethyl ester (oxidative) cyclase I

Reaction: Magnesium protoporphyrin IX monomethyl ester (MNXM148334) + O2 (MNXM735438) + NADPH (MNXM738702) = NADP(+) (MNXM5) + Mg-13(1)-hydroxyprotoporphyrin 13-monomethyl ester (MNXM60922) + H2O (WATER)
Not balanced or not checked.

The same reaction in each source database:
- BiGG MPMECY1 (Mg-protoporphyrin IX monomethyl ester (oxidative) cyclase I): H2O H2O + 13(1)-Hydroxy-magnesium-protoporphyrin IX 13-monomethyl ester + Nicotinamide adenine dinucleotide phosphate = H+ + Magnesium protoporphyrin IX monomethyl ester + Nicotinamide adenine dinucleotide phosphate - reduced + O2 O2
- BiGG MPOMC1_1 (Magnesium-protoporphyrin-IX 13-monomethyl ester,NADPH oxygen oxidoreductase (hydroxylating)): H2O H2O + Nicotinamide adenine dinucleotide phosphate + 13(1)-Hydroxy-magnesium-protoporphyrin IX 13-monomethyl ester = H+ + Nicotinamide adenine dinucleotide phosphate - reduced + O2 O2 + Magnesium protoporphyrin IX monomethyl ester
